Reaction: NAD+ + R-(-)-2-Butanol <-> NADH + H+ + 2-Butanone (SABIO-RK)

Drosophila lebanonensis: alcohol dehydrogenase (EC 1.1.1.1).
  R-(-)-2-Butanol + NAD+ => H+ + NADH + 2-Butanone; recombinant; pH 9.5, 23.5 °C; concentration(NAD+) 0.0005 M, kcat 7.6 s^-1, kcat/Km(R-(-)-2-Butanol) 2e+04 M^-1 s^-1, concentration(R-(-)-2-Butanol) 5e-05 to 0.1 M, Km(R-(-)-2-Butanol) 0.00038 M